# 1-Hexadecanoyl-2-(9Z-octadecenoyl)-sn-glycero-3-phospho-1'-myo-inositol
KEGG compound C13888

Properties:
- Formula: C43H81O13P
- Exact mass: 836.5415
- Mol weight: 837.0692

Classification:
- Lipids > GP  Glycerophospholipids > GP06 Glycerophosphoinositols > GP0601 Diacylglycerophosphoinositols

Cross-references:
- PubChem: 854133
- ChEBI: 34079 73215
- 3DMET: B05669
- NIKKAJI: J2.787.078C
